MNXR174140: N-acylsphingosine galactosyltransferase

Reaction: UDP (MNXM1102128) + A-GALACTOSYLCERAMIDE (MNXM728862) = UDP-alpha-D-galactose (MNXM1104754) + Ceramides (MNXM1106783)
Not balanced or not checked.
Compounds:
- UDP (MNXM1102128; chebi:58223), C9H11N2O12P2, charge -3, SMILES O=C1C=CN([C@@H]2O[C@H](COP(=O)([O-])OP(=O)([O-])[O-])[C@@H](O)[C@H]2O)C(=O)N1
- A-GALACTOSYLCERAMIDE (MNXM728862; seedM:cpd22221), C25H46NO8*, charge 0, SMILES [*]C(=O)N[C@@H](CO[C@@H]1O[C@H](CO)[C@H](O)[C@H](O)[C@H]1O)[C@H](O)/C=C/CCCCCCCCCCCCC
- UDP-alpha-D-galactose (MNXM1104754; chebi:66914), C15H22N2O17P2, charge -2, SMILES O=C1C=CN([C@@H]2O[C@H](COP(=O)([O-])OP(=O)([O-])O[C@H]3O[C@H](CO)[C@H](O)[C@H](O)[C@H]3O)[C@@H](O)[C@H]2O)C(=O)N1
- Ceramides (MNXM1106783; seedM:cpd26685), C4H7NO3*2, charge 0, SMILES [*]C(=O)N[C@@H](CO)[C@@H]([*])O
EC numbers: 2.4.1.47 (N-acylsphingosine galactosyltransferase)

The same reaction in each source database:
- ModelSEED rxn17602 (N-acylsphingosine galactosyltransferase; 2.4.1.47-RXN.c; UDP galactose-N-acylsphingosine galactosyltransferase; UDP-galactose:N-acylsphingosine D-galactosyltransferase; uridine diphosphogalactose-acylsphingosine galactosyltransferase): UDP-galactose + Ceramides = UDP + H+ + A-GALACTOSYLCERAMIDE
